Pathway figure: Model of the role of RNase MRP in cell cycle control
Paper: RNase MRP Cleaves the CLB2 mRNA To Promote Cell Cycle Progression: Novel Method of mRNA Degradation. Tina Gill, et al. Mol Cell Biol. 2004 Feb;24(3):945-953. PMC321458, F8
Possible Homo sapiens genes, matched automatically to the figure's text: XRN1, CIB2, APC

Caption: Model of the role of RNase MRP in cell cycle control. Based on our results, RNase MRP is responsible for degradation of the CLB2 mRNA. This is accomplished by processing the CLB2 mRNA in its 5′-UTR, resulting in an uncapped transcript. This uncapped transcript is then efficiently degraded by the Xrn1 5′-3′ exoribonuclease. Defects in RNase MRP increase levels of the CLB2 mRNA, producing more Clb2 protein. Sustained levels of Clb2 protein keep the cyclin-dependent kinase Cdc28 active and inhibit the end of mitosis. Genetic interactions between RNase MRP and the exit from the mitosis pathway may indicate potential regulation points of RNase MRP or a bypass involving activation of the Clb2 protein degradation pathway ().
